Ceramide phosphoethanolamine (d18:1(4E))
========================================

SwissLipids class SLM:000000568.
Abbreviation: PE-Cer(d18:1(4E))
Synonyms: N-acylsphing-4-enine 1-phosphoethanolamine
Parent class: Ceramide phosphoethanolamine
Formula: C21H42N2O6PR
SMILES: CCCCCCCCCCCCC\C=C\[C@@H](O)[C@H](COP([O-])(=O)OCC[NH3+])NC([*])=O
ChEBI: CHEBI:73203
Lipid structures in the class: 85